The metabolic pathway for isopropanol production
Engineered Synthetic Pathway for Isopropanol Production in Escherichia coli  . T. Hanai, et al. Appl Environ Microbiol. 2007 Dec;73(24):7814-7818. PMC2168132, F1

The metabolic pathway for isopropanol production. The box shows the synthetic pathway for isopropanol production from acetyl-CoA engineered in this study. The dashed line indicates omitted steps. ACoAAT, acetyl-CoA acetyltransferase (encoded by E. coli atoB or C. acetobutylicum thl); ACoAT, acetoacetyl-CoA transferase (encoded by C. acetobutylicum ctfAB or E. coli atoAD); ADC, acetoacetate decarboxylase (encoded by C. acetobutylicum adc); SADH, encoded by C. beijerinckii adh or T. brockii adh. ec, E. coli; ca,C. acetobutylicum; cb, C. beijerinckii; tb, T. brockii.
